A KEGG ortholog group

Reactions catalysed
- Urate + Oxygen + H2O <=> 5-Hydroxyisourate + Hydrogen peroxide (R02106)
- 5-Hydroxy-2-oxo-4-ureido-2,5-dihydro-1H-imidazole-5-carboxylate <=> (S)-Allantoin + CO2 (R06604)
- 1,3,7-Trimethyluric acid + Oxygen + 2 H2O <=> 3,6,8-Trimethylallantoin + CO2 + Hydrogen peroxide (R07981)

Pathways
- Purine metabolism (map00230)
- Caffeine metabolism (map00232)
- Metabolic pathways (map01100)
- Microbial metabolism in diverse environments (map01120)

Modules
- Purine degradation, xanthine => urea (M00546)

Functional classification
- Enzymes > 1. Oxidoreductases > 1.7  Acting on other nitrogenous compounds as donors > 1.7.3  With oxygen as acceptor > 1.7.3.3  factor-independent urate hydroxylase
- Enzymes > 4. Lyases > 4.1  Carbon-carbon lyases > 4.1.1  Carboxy-lyases > 4.1.1.97  2-oxo-4-hydroxy-4-carboxy-5-ureidoimidazoline decarboxylase

Name of this ortholog: urate oxidase / 2-oxo-4-hydroxy-4-carboxy-5-ureidoimidazoline decarboxylase
KEGG ortholog K16838
Symbol: pucL
EC: 1.7.3.3, 4.1.1.97

Genes in model organisms
- Bacillus subtilis subsp. subtilis 168: pucL

Cross-references
- GO: 0004846 0051997

References
- Kim K et al. Structural and functional basis for (S)-allantoin formation in the ureide pathway. J Biol Chem 282:23457-64 (2007) doi:10.1074/jbc.M703211200
